2-amino-5-chloromuconate (cpd25588) in ModelSEED biochemistry

formula C6H5ClNO4, charge -1, mass 191.0; SMILES [NH3+]/C(=C/C=C(/Cl)C(=O)[O-])C(=O)[O-]; InChIKey KNAXVHYDFDBJMN-ZPUQHVIOSA-M

Synonyms: (2E,4E)-2-amino-5-chlorohexa-2,4-dienedioate

MetaCyc CPD-9160

Formed in:
- H2O + NAD + 2-amino-5-chloromuconate semialdehyde => NADH + 2 H+ + 2-amino-5-chloromuconate (rxn25184)
Consumed in:
- H2O + 2-amino-5-chloromuconate <=> NH3 + 2-hydroxy-5-chloromuconate (rxn25185)